A drug

Properties
  Type: Monoclonal antibody

Efficacy
  Antineoplastic, Radioactive agent, Anti-CEA antibody

Targets
  CEACAM

Name of this drug: Yttrium Y 90 labetuzumab (USAN)
KEGG drug D06350
Also called: CES-Cide (TN)

Classification
  Target-based classification of drugs > Cell surface molecules and ligands > Cell adhesion molecules: Ig superfamiy > CAMs > CEACAM

Comment
  Radioimmunotherapy (RAIT) of CEA-expressing tumors for use in the treatment of colorectal cancer

Cross-references
  CAS: 501423-27-4
  PubChem: 47208007
